DDB1 (damage-specific DNA binding protein 1, 127kDa)
Signalling relations curated in SPIKE. Organism: Homo sapiens.

- Member of: DDB1-2-CUL4A (complex); DDB1-CUL4A (complex); CDT2-CUL4A (complex); CSA-DDB1-CUL4A  (complex); DDB1-2 (XPE) (complex)
- Interacts with: TSC22D1 (Y2H) [PMID 17145710, 17353931]; SNRNP40 (Y2H) [PMID 17145710]; MAP3K1 (Y2H) [PMID 14743216, 17145710]; MAP3K3 (Y2H) [PMID 14743216, 17145710]; TNFRSF1B (Y2H) [PMID 14743216, 17145710]; TRAF6 (Y2H) [PMID 17145710, 17353931]; AMBRA1 (IP) [PMID 20562859]; COPS3 (Y2H) [PMID 17145710]; TLE2 (Y2H) [PMID 17145710]; NRBF2 (IP) [PMID 20562859]; DCAF11 [PMID 19109893]; WDR5B (Y2H) [PMID 17145710]; APC (Y2H) [PMID 17145710]; CUL4A (Y2H) [PMID 17145710]; WDR5 (Y2H) [PMID 17145710]; DTL (Y2H) [PMID 17041588, 17145710]; CSN3 (Y2H) [PMID 10777491]; YWHAZ [PMID 15161933]; PRKAB1 (Y2H) [PMID 17145710, 17353931]; RBBP5 (Y2H) [PMID 17145710]; IKBKG (Y2H) [PMID 14743216, 17145710]; LMO4 (Y2H) [PMID 15231748]; DDA1 [PMID 16964240]; EED (Y2H) [PMID 17145710]; GSTK1 (Y2H) [PMID 17145710, 17353931]
- Interacts with: DDB2 (Y2H) [PMID 17145710, 18936169]; WDR26 (Y2H) [PMID 17145710]; ILK (Y2H) [PMID 17145710]; STAGA (IP) [PMID 11564863]; CUL4B (Y2H) [PMID 17145710]; BRAP (Y2H) [PMID 10777491, 17145710]; COP1 (Y2H) [PMID 17145710]; VAMP3 (IP) [PMID 16169070]